AMP biosynthesis via de novo pathway in Legionella pneumophila

Class: Purine metabolism

Sub-pathway: AMP from IMP
Step 1 of 2: Adenylosuccinate synthetase, gene purA, UniProt Q8RNM2, EC 6.3.4.4
  IMP + L-aspartate + GTP = N(6)-(1,2-dicarboxyethyl)-AMP + GDP + phosphate + 2 H(+) [RHEA:15753]
  Cofactors: Mg(2+)
  Location: Cytoplasm
  Evidence for the pathway: by sequence model
